L-glutamate biosynthesis IV

Organism: Saccharomyces cerevisiae S288C
Source: YeastCyc 27.5

Steps:
1. L-glutamine + 2-oxoglutarate + NADH + H+ => NAD+ + 2 L-glutamate (EC 1.4.1.14; GLUTAMATE-SYNTHASE-NADH-RXN)
   enzyme: glutamate synthase, encoded by GLT1 (YDL171C); Km NADH 3.8 µM, 2-oxoglutarate 104 µM, L-glutamine 294 µM; evidence: experimental, PMID 7836314. Note: Glutamate synthase (NADH), also known as NADH-GOGAT (glutamine: α-oxoglutarate aminotransferase) catalyzes the reductive transfer of the amido group of glutamine to α-oxoglutarate (α-ketoglutarate), forming two molecules of glutamate..

Genes (1): GLT1

Identifier: GLUGLNSYN-PWY
Synonyms: L-glutamate biosynthesis from L-glutamine
Pathway class: L-glutamate Biosynthesis
Part of: ammonia assimilation cycle I
Linked pathways: L-glutamine -> L-glutamine biosynthesis I
Evidence: author statement, computational

Summary:
Yeast cells contain 3 pathways for the synthesis of glutamate. Two pathways are mediated by two isoforms of glutamate dehydrogenase, encoded by GDH1 and GDH3 [PMID 2989290][PMID 9287019]. The third pathway is driven by the combined activities of glutamine synthetase and glutamate synthase, encoded by GLN1 and GLT1, respectively [PMID 2570348][PMID 8923741]. Gln1p catalyzes amination of glutamate to form glutamine; Glt1p then transfers the amide group of glutamine to 2-oxoglutarate, generating two molecules of glutamate. Glutamate synthase, also referred to as GOGAT, is a trimer of three Glt1p subunits. Expression of the GLT1 gene is modulated by glutamate-mediated repression and by Gln3p/Gcn4p-mediated activation, depending upon the availability of nitrogen and glutamate in the medium. In amino acid starvation conditions, GLT1 expression is activated to a moderate degree by Gcn4p [PMID 9657994].
